Fatty acid oxidation in Homo sapiens (part 6 of 8)
Subsystem of Swainston2016 - Reconstruction of human metabolic network (Recon 2.2) (BioModels MODEL1603150001), a genome-scale metabolic model of Homo sapiens. It holds 809 reactions and 87 genes.

535. RE2909 (RE2909X), EC 1.1.1.35
   NAD(1-) + cis-(3S)-hydroxytetradec-7-enoyl-CoA <-> proton + NADH(2-) + 3-oxomyrist-7-enoyl-CoA  (peroxisome)
   Genes: EHHADH or HSD17B4
   Evidence: PMID 11427448, 7923814, 8319713, 9920399

536. RE2917 (RE2917X), EC 2.3.1.16
   coenzyme A(4-) + 3-oxomyrist-7-enoyl-CoA <-> acetyl-CoA(4-) + cis-laur-5-enoyl-CoA  (peroxisome)
   Genes: ACAA1
   Evidence: PMID 7923814, 9568246, 9920399

537. RE2915 (RE2915X), EC 1.3.99.3
   FADH2(2-) + trans,cis-dodeca-2,5-dienoyl-CoA <-> FAD + cis-laur-5-enoyl-CoA  (peroxisome)
   Genes: ACOX1 or ACOX3
   Evidence: PMID 1047780, 11135616, 8973539

538. RE2988 (RE2988X), EC 2.3.1.16
   coenzyme A(4-) + 3-oxo-dihomo-gama-linolenoyl-CoA <-> acetyl-CoA(4-) + gamma-linolenoyl-CoA(4-)  (peroxisome)
   Genes: ACAA1
   Evidence: PMID 10407780, 7775433

539. RE2989 (RE2989X), EC 2.3.1.16
   coenzyme A(4-) + 3-oxo-6Z,9Z,12Z-octadecatrienoyl-CoA <-> acetyl-CoA(4-) + 4Z,7Z,10Z-hexadecatrienoyl-CoA  (peroxisome)
   Genes: ACAA1
   Evidence: PMID 10407780, 7775433

540. RE2994 (RE2994X), EC 1.3.3.6
   dioxygen + 4Z,7Z,10Z-hexadecatrienoyl-CoA -> hydrogen peroxide + 2E,4Z,7Z,10Z-hexadecatetraenoyl-CoA  (peroxisome)
   Genes: ACOX1 or ACOX2 or ACOX3
   Evidence: PMID 10407780, 7775433

541. RE2993 (RE2993X), EC 1.3.1.34
   proton + NADPH(4-) + 2E,4Z,7Z,10Z-hexadecatetraenoyl-CoA <-> NADP(3-) + 3Z,7Z,10Z-hexadecatrienoyl-CoA  (peroxisome)
   Genes: DECR2
   Evidence: PMID 10407780, 7775433

542. RE2992 (RE2992X), EC 5.3.3.8
   3Z,7Z,10Z-hexadecatrienoyl-CoA <-> trans,cis,cis-2,7,10-hexadecatrienoyl-CoA  (peroxisome)
   Genes: ECI2 or EHHADH
   Evidence: PMID 10407780, 7775433

543. RE2996 (RE2996X), EC 1.3.1.34
   proton + NADPH(4-) + 2-trans-cis,cis,cis,cis-4,8,11,14-eicosapentaenoyl-CoA <-> NADP(3-) + trans-3-cis-8,11,14-eicosatetraenoyl-CoA  (peroxisome)
   Genes: DECR2
   Evidence: PMID 10407780, 7775433

544. RE3002 (RE3002X), EC 5.3.3.8
   trans-2-cis,cis,cis-8,11,14-eicosatetraenoyl-CoA <-> trans-3-cis-8,11,14-eicosatetraenoyl-CoA  (peroxisome)
   Genes: ECI2 or EHHADH
   Evidence: PMID 10407780, 7775433

545. fatty acid alpha oxidation(2-Hydroxyphytanoyl-CoA)(nadp)x (FAOXC15NADPx)
   water + 2-hydroxyphytanoyl-CoA(4-) + NADP(3-) -> 2 proton + formyl-CoA(4-) + NADPH(4-) + pristanic acid  (peroxisome)
   Genes: HACL1 and ALDH3A2
   Evidence: PMID 11356164, 8144536

546. RE3072 (RE3072X)
   2-hydroxyphytanoyl-CoA <-> formyl-CoA(4-) + Pristanal c + 4 proton  (peroxisome)
   Genes: HACL1
   Evidence: PMID 10468558

547. RE3073 (RE3073X), EC 1.2.1.48
   NAD(1-) + water + Pristanal c <-> 2 proton + NADH(2-) + (2R,6S,10S)-pristanate  (peroxisome)
   Evidence: PMID 11356164, 9662422

548. RE3074 (RE3074X), EC 6.2.1.3
   coenzyme A(4-) + ATP(4-) + (2R,6S,10S)-pristanate <-> AMP(2-) + diphosphate(3-) + (2S)-pristanoyl-CoA  (peroxisome)
   Genes: SLC27A2 or ACSL6 or ACSL5 or ACSL1 or ACSL3 or ACSL4
   Evidence: PMID 11060359, 11356164
   Note: IT - fixed proton

549. RE2759 (RE2759X), EC 5.1.99.4
   (2S)-pristanoyl-CoA <-> (2R)-pristanoyl-CoA  (peroxisome)
   Genes: AMACR
   Evidence: PMID 11060344, 11060359

550. RE3079 (RE3079X)
   coenzyme A(4-) + ATP(4-) + (2R,6S,10S)-pristanate <-> AMP(2-) + diphosphate(3-) + (2R)-pristanoyl-CoA  (peroxisome)
   Genes: SLC27A2
   Evidence: PMID 11356164
   Note: IT - fixed proton

551. RE1514 (RE1514X), EC 6.2.1.3
   coenzyme A(4-) + ATP(4-) + linoleate <-> AMP(2-) + diphosphate(3-) + linoleoyl-CoA  (peroxisome)
   Genes: SLC27A2 or ACSL6 or ACSL5 or ACSL1 or ACSL3 or ACSL4
   Evidence: PMID 10479480, 10675551, 11707336, 9784915

552. RE2912 (RE2912X), EC 6.2.1.3
   coenzyme A(4-) + ATP(4-) + palmitoleate <-> AMP(2-) + diphosphate(3-) + palmitoleoyl-CoA(4-)  (peroxisome)
   Genes: SLC27A2 or ACSL6 or ACSL5 or ACSL1 or ACSL3 or ACSL4
   Evidence: PMID 10479480, 9784915

553. RE2913 (RE2913X), EC 1.3.99.3
   FAD + palmitoleoyl-CoA(4-) <-> FADH2(2-) + trans,cis-hexadeca-2,9-dienoyl-CoA  (peroxisome)
   Genes: ACOX1 or ACOX3
   Evidence: PMID 1047780, 11135616, 8973539

554. RE2919 (RE2919X), EC 4.2.1.17
   water + trans,cis-hexadeca-2,9-dienoyl-CoA <-> (S)-3-hydroxypalmitoleoyl-CoA  (peroxisome)
   Genes: EHHADH
   Evidence: PMID 10407780, 7923814, 9568246, 9920399

555. RE2908 (RE2908X), EC 1.1.1.35
   NAD(1-) + (S)-3-hydroxypalmitoleoyl-CoA <-> proton + NADH(2-) + 3-oxopalmitoleoyl-CoA  (peroxisome)
   Genes: EHHADH or HSD17B4
   Evidence: PMID 11427448, 7923814, 8319713, 9920399

556. RE2987 (RE2987X), EC 1.1.1.35
   NAD(1-) + 3(S)-hydroxy-dihomo-gama-linolenoyl-CoA <-> proton + NADH(2-) + 3-oxo-dihomo-gama-linolenoyl-CoA  (peroxisome)
   Genes: EHHADH or HSD17B4
   Evidence: PMID 10407780, 10970790, 7775433

557. RE2991 (RE2991X), EC 1.1.1.35
   NAD(1-) + 3(S)-hydroxy-6Z,9Z,12Z-octadecatrienoyl-CoA <-> proton + NADH(2-) + 3-oxo-6Z,9Z,12Z-octadecatrienoyl-CoA  (peroxisome)
   Genes: EHHADH or HSD17B4
   Evidence: PMID 10407780, 7775433

558. RE3076 (RE3076X), EC 1.2.1.48
   NAD(1-) + water + Pristanal c <-> 2 proton + NADH(2-) + pristanic acid  (peroxisome)
   Evidence: PMID 11356164, 9662422

559. RE3082 (RE3082X), EC 1.1.1.35
   NAD(1-) + 3(R)-hydroxy-pristanoyl-CoA <-> proton + NADH(2-) + 3-oxopristanoyl-CoA(4-)  (peroxisome)
   Genes: EHHADH or HSD17B4
   Evidence: PMID 11060359

560. RE3088 (RE3088X), EC 1.1.1.35
   NAD(1-) + 3(R)-hydroxy-(4R,8R,12R)-trimethyl-tridecanoyl-CoA <-> proton + NADH(2-) + 3-oxo-(4R,8R,12R)-trimethyl-tridecanoyl-CoA  (peroxisome)
   Genes: EHHADH or HSD17B4
   Evidence: PMID 11060359

561. RE3097 (RE3097X), EC 2.3.1.16
   coenzyme A(4-) + 3-oxo-(4R,8R,12R)-trimethyl-tridecanoyl-CoA <-> acetyl-CoA(4-) + (2R,6R,10R)-trimethyl-hendecanoyl-CoA  (peroxisome)
   Genes: ACAA1
   Evidence: PMID 11060359

562. RE3083 (RE3083X), EC 5.1.99.4
   (2S,6R,10R)-trimethyl-hendecanoyl-CoA <-> (2R,6R,10R)-trimethyl-hendecanoyl-CoA  (peroxisome)
   Genes: AMACR
   Evidence: PMID 11060359

563. RE3139 (RE3139X), EC 2.3.1.16
   coenzyme A(4-) + 3-oxo-all-cis-6,9,12,15,18,21-tetracosahexaenoyl-CoA <-> acetyl-CoA(4-) + docosahexaenoyl-CoA(4-)  (peroxisome)
   Genes: ACAA1
   Evidence: PMID 11734209

564. RE3158 (RE3158X), EC 2.3.1.16
   coenzyme A(4-) + 3-oxo-all-cis-6,9,12,15,18-tetracosapentaenoyl-CoA <-> acetyl-CoA(4-) + Adrenoyl-CoA  (peroxisome)
   Genes: ACAA1
   Evidence: PMID 11734209

565. Beta oxidation of long chain fatty acid (FAOXC226205x), EC 4.2.1.74
   NAD(1-) + coenzyme A(4-) + water + docosahexaenoyl-CoA(4-) + NADPH(4-) + FAD -> NADH(2-) + acetyl-CoA(4-) + (5Z,8Z,11Z,14Z,17Z)-icosapentaenoyl-CoA(4-) + NADP(3-) + FADH2(2-)  (peroxisome)
   Genes: (SCP2 and ACOX1 and DECR2 and (EHHADH or HSD17B4)) or (ACOX1 and DECR2 and (EHHADH or HSD17B4) and ACAA1)
   Note: _1 round of beta-oxidation, loses degree of desat, so no fad - in peroxisome, no fad, 1ste set of beta-ox is by acyl-coa oxidase (passes electrons directly to o2 -> h2o2) peroxisomal (very long chain FA) c22:6,n-3 -> c20:5, n-3 4 step FAO lumped also includes EC 1.1.1.35, 1.1.1.211, 1.3.3.6, 4.2.1.17, 4.2.1.74 NJ

566. RE1516 (RE1516X), EC 1.3.99.13
   FAD + linoleoyl-CoA <-> FADH2(2-) + trans,cis,cis-2,9,12-octadecatrienoyl-CoA  (peroxisome)
   Evidence: PMID 10407780, 11356167, 8973539

567. RE1523 (RE1523X), EC 4.2.1.17
   water + trans,cis,cis-2,9,12-octadecatrienoyl-CoA <-> (3S)-3-hydroxylinoleoyl-CoA  (peroxisome)
   Genes: EHHADH
   Evidence: PMID 10407780, 7923814, 9568246, 9920399

568. RE3093 (RE3093X), EC 1.1.1.35
   NAD(1-) + 3(R)-hydroxy-(2S,6R,10)-trimethyl-hendecanoyl-CoA <-> proton + NADH(2-) + 3-oxo-(2S,6R,10R)-trimethyl-hendecanoyl-CoA  (peroxisome)
   Genes: EHHADH or HSD17B4
   Evidence: PMID 11060359

569. RE3090 (RE3090X), EC 2.3.1.154
   coenzyme A(4-) + 3-oxo-(2S,6R,10R)-trimethyl-hendecanoyl-CoA <-> propionyl-CoA(4-) + 4(R),8-dimethyl-nonanoyl-CoA  (peroxisome)
   Genes: ACAA1
   Evidence: PMID 11060359

570. carnitine O-aceyltransferase, peroxisomal (CSNAT3x), EC 2.3.1.7
   (R)-carnitine + propionyl-CoA(4-) <-> coenzyme A(4-) + O-propanoylcarnitine  (peroxisome)
   Genes: CRAT
   Evidence: PMID 7654220, 7829107

571. acetyl-CoA C-acyltransferase (decanoyl-CoA), peroxisomal (ACACT5p), EC 2.3.1.16
   coenzyme A(4-) + 3-oxolauroyl-CoA -> acetyl-CoA(4-) + decanoyl-CoA(4-)  (peroxisome)
   Genes: ACAA1
   Evidence: PMID 1679347

572. EC:1.3.3.6 (r1445)
   decanoyl-CoA(4-) + dioxygen -> hydrogen peroxide + trans-dec-2-enoyl-CoA(4-)  (peroxisome)
   Genes: ACOX1 or ACOX3
   Evidence: PMID 17603022, 6240978, 7876265

573. (S)-Hydroxydecanoyl-CoA hydro-lyase Fatty acid elongation in mitochondria / Fatty acid metabolism EC:4.2.1.17 (r0729)
   water + trans-dec-2-enoyl-CoA(4-) -> (S)-3-hydroxydecanoyl-CoA(4-)  (peroxisome)
   Genes: ECHS1 and EHHADH and HADHA
   Evidence: PMID 8012501, 8188243

574. (S)-Hydroxydecanoyl-CoA:NAD+ oxidoreductase Fatty acid elongation in mitochondria / Fatty acid metabolism EC:1.1.1.211 EC:1.1.1.35 (r0727)
   NAD(1-) + (S)-3-hydroxydecanoyl-CoA(4-) -> proton + NADH(2-) + 3-oxodecanoyl-CoA  (peroxisome)
   Genes: EHHADH and HADH and HADHA
   Evidence: PMID 10231530, 10329704, 1550553, 1651711, 7150615, 8188243, 8687463, 9553139

575. RE3141 (RE3141X), EC 1.1.1.35
   NAD(1-) + (3S)-hydroxy-tetracosa-6,9,12,15,18,21-all-cis-hexaenoyl-CoA <-> proton + NADH(2-) + 3-oxo-all-cis-6,9,12,15,18,21-tetracosahexaenoyl-CoA  (peroxisome)
   Genes: EHHADH or HSD17B4
   Evidence: PMID 11734209

576. RE3156 (RE3156X), EC 1.1.1.35
   NAD(1-) + 3(S)-hydroxy-tetracosa-6,9,12,15,18-all-cis-pentaenoyl-CoA <-> proton + NADH(2-) + 3-oxo-all-cis-6,9,12,15,18-tetracosapentaenoyl-CoA  (peroxisome)
   Genes: EHHADH or HSD17B4
   Evidence: PMID 11734209

577. RE3250 (RE3250X), EC 1.1.1.35
   NAD(1-) + 24(R),25(R)-varanoyl-CoA <-> proton + NADH(2-) + 3alpha,7alpha,12alpha-trihydroxy-24-oxo-5beta-cholestan-26-oyl-CoA(4-)  (peroxisome)
   Genes: EHHADH or HSD17B4
   Evidence: PMID 10709654

578. fatty acid beta oxidation(C10:1-->C8:0)x (FAOXC101C8x)
   NAD(1-) + coenzyme A(4-) + water + trans-dec-2-enoyl-CoA(4-) -> proton + NADH(2-) + acetyl-CoA(4-) + octanoyl-CoA(4-)  (peroxisome)
   Genes: EHHADH and HSD17B4 and ACAA1
   Evidence: PMID 20558530
   Note: peroxisomal beta oxidation reaction.

579. Octanoyl-CoA:L-carnitine O-octanoyltransferase EC:2.3.1.137 (r0637)
   octanoyl-CoA(4-) + (R)-carnitine -> coenzyme A(4-) + O-octanoyl-L-carnitine  (peroxisome)
   Genes: CROT
   Evidence: PMID 1735445, 1988962, 2355017, 6361812, 7892212

580. acetyl-CoA C-acetyltransferase (dodecanoyl), peroxisomal (ACACT6p), EC 2.3.1.16
   coenzyme A(4-) + 3-oxotetradecanoyl-CoA -> acetyl-CoA(4-) + lauroyl-CoA(4-)  (peroxisome)
   Genes: ACAA1
   Evidence: PMID 1679347

581. EC:1.3.3.6 (r1443)
   lauroyl-CoA(4-) + dioxygen -> hydrogen peroxide + trans-dodec-2-enoyl-CoA(4-)  (peroxisome)
   Genes: ACOX1 or ACOX3
   Evidence: PMID 17603022, 6240978, 7876265

582. (S)-3-Hydroxydodecanoyl-CoA hydro-lyase Fatty acid elongation in mitochondria / Fatty acid metabolism EC:4.2.1.17 (r0661)
   water + trans-dodec-2-enoyl-CoA(4-) -> (S)-3-hydroxylauroyl-CoA(4-)  (peroxisome)
   Genes: ECHS1 and EHHADH and HADHA
   Evidence: PMID 8012501, 8188243

583. (S)-3-Hydroxydodecanoyl-CoA:NAD+ oxidoreductase Fatty acid elongation in mitochondria / Fatty acid metabolism EC:1.1.1.211 EC:1.1.1.35 (r0723)
   NAD(1-) + (S)-3-hydroxylauroyl-CoA(4-) -> proton + NADH(2-) + 3-oxolauroyl-CoA  (peroxisome)
   Genes: EHHADH or HSD17B4
   Evidence: PMID 10231530, 10329704, 1550553, 1651711, 7150615, 8188243, 8687463, 9553139

584. fatty acid beta xoidation(C12:1-->C10)x (FAOXC121C10x)
   NAD(1-) + coenzyme A(4-) + water + trans-dodec-2-enoyl-CoA(4-) -> proton + NADH(2-) + acetyl-CoA(4-) + decanoyl-CoA(4-)  (peroxisome)
   Genes: EHHADH and HSD17B4 and ACAA1
   Evidence: PMID 10709653, 11296696, 11330072, 16766224

585. acetyl-CoA acyltransferase (tetradecanoyl-CoA), peroxisomal (ACACT7p), EC 2.3.1.16
   coenzyme A(4-) + 3-oxopalmitoyl-CoA(4-) -> acetyl-CoA(4-) + myristoyl-CoA(4-)  (peroxisome)
   Genes: ACAA1
   Evidence: PMID 1679347

586. EC:1.3.3.6 (r1444)
   myristoyl-CoA(4-) + dioxygen -> hydrogen peroxide + trans-tetradec-2-enoyl-CoA(4-)  (peroxisome)
   Genes: ACOX1 or ACOX3
   Evidence: PMID 17603022, 6240978, 7876265

587. (S)-3-Hydroxytetradecanoyl-CoA hydro-lyase Fatty acid elongation in mitochondria / Fatty acid metabolism EC:4.2.1.17 (r0721)
   water + trans-tetradec-2-enoyl-CoA(4-) -> (S)-3-hydroxytetradecanoyl-CoA(4-)  (peroxisome)
   Genes: ECHS1 and EHHADH and HADHA
   Evidence: PMID 8012501, 8188243

588. (S)-3-Hydroxytetradecanoyl-CoA:NAD+ oxidoreductase Fatty acid elongation in mitochondria / Fatty acid metabolism EC:1.1.1.35 EC:1.1.1.211 (r0719)
   NAD(1-) + (S)-3-hydroxytetradecanoyl-CoA(4-) -> proton + NADH(2-) + 3-oxotetradecanoyl-CoA  (peroxisome)
   Genes: EHHADH or HSD17B4
   Evidence: PMID 10231530, 10329704, 1550553, 1651711, 7150615, 8188243, 8687463, 9553139

589. acetyl-CoA acyltransferase (hexadecanoyl-CoA), peroxisomal (ACACT8p), EC 2.3.1.16
   coenzyme A(4-) + 3-oxooctadecanoyl-CoA -> acetyl-CoA(4-) + palmitoyl-CoA(4-)  (peroxisome)
   Genes: ACAA1
   Evidence: PMID 1679347

590. acyl-CoA oxidase (hexadecanoyl-CoA), peroxisomal (ACOAO7p), EC 1.3.3.6
   palmitoyl-CoA(4-) + dioxygen -> hydrogen peroxide + (E)-hexadec-2-enoyl-CoA(4-)  (peroxisome)
   Genes: ACOX1
   Evidence: PMID 7876265, 8159712

591. (S)-3-Hydroxyhexadecanoyl-CoA hydro-lyase Fatty acid elongation in mitochondria / Fatty acid metabolism EC:4.2.1.17 (r0717)
   (E)-hexadec-2-enoyl-CoA(4-) + water -> (S)-3-hydroxypalmitoyl-CoA(4-)  (peroxisome)
   Genes: ECHS1 and EHHADH and HADHA
   Evidence: PMID 8012501, 8188243

592. (S)-3-Hydroxyhexadecanoyl-CoA:NAD+ oxidoreductase Fatty acid elongation in mitochondria / Fatty acid metabolism EC:1.1.1.35 EC:1.1.1.211 (r0715)
   NAD(1-) + (S)-3-hydroxypalmitoyl-CoA(4-) -> proton + NADH(2-) + 3-oxopalmitoyl-CoA(4-)  (peroxisome)
   Genes: EHHADH or HSD17B4
   Evidence: PMID 10231530, 10329704, 1550553, 1651711, 7150615, 8188243, 8687463, 9553139

593. peroxisomal acyl-CoA thioesterase (PTE2x), EC 3.1.2.2, 3.1.2.22
   palmitoyl-CoA(4-) + water -> proton + coenzyme A(4-) + palmitate  (peroxisome)
   Genes: ACOT8 or ACOT2 or ACOT4
   Evidence: PMID 10092594

594. acetyl-CoA acyltransferase (tetracosanoyl-CoA), peroxisomal (ACACT9p), EC 2.3.1.16
   coenzyme A(4-) + 3-oxohexacosanoyl-CoA -> acetyl-CoA(4-) + tetracosanoyl-CoA(4-)  (peroxisome)
   Genes: ACAA1
   Evidence: PMID 1679347

595. Fatty acid beta oxidation(C24-->C22)x (FAOXC24C22x)
   NAD(1-) + coenzyme A(4-) + dioxygen + water + tetracosanoyl-CoA(4-) -> proton + NADH(2-) + acetyl-CoA(4-) + hydrogen peroxide + behenoyl-CoA(4-)  (peroxisome)
   Genes: ACOX1 and EHHADH and HSD17B4 and ACAA1
   Note: one cycle of beta oxidation.this occurs in peroxisomes.the peroxisomal multifunctional enzyme acts as a catalyst for the formation of ketoacyl intermediates.

596. fatty acid beta oxidation(C22-->C20)x (FAOXC22C20x)
   NAD(1-) + coenzyme A(4-) + dioxygen + water + behenoyl-CoA(4-) -> proton + NADH(2-) + acetyl-CoA(4-) + hydrogen peroxide + icosanoyl-CoA  (peroxisome)
   Genes: ACOX1 and EHHADH and HSD17B4 and ACAA1
   Evidence: PMID 11124748
   Note: one cycle of peroxisomal beta oxidation

597. Beta oxidation of long chain fatty acid (FAOXC200180x), EC 4.2.1.74
   NAD(1-) + coenzyme A(4-) + dioxygen + water + icosanoyl-CoA -> proton + NADH(2-) + acetyl-CoA(4-) + hydrogen peroxide + stearoyl-CoA(4-)  (peroxisome)
   Genes: (SCP2 and ACOX1 and (EHHADH or HSD17B4)) or (ACOX1 and (EHHADH or HSD17B4) and ACAA1)
   Note: peroxisomal (very long chain FA) - in peroxisome, no fad, 1ste set of beta-ox is by acyl-coa oxidase (passes electrons directly to o2 -> h2o2) c20:0 -> c18:0 4 step FAO lumped also includes EC 1.1.1.35, 1.1.1.211, 1.3.3.6, 4.2.1.17, 4.2.1.74 NJ

598. Beta oxidation of long chain fatty acid (FAOXC180x), EC 2.3.1.16
   NAD(1-) + coenzyme A(4-) + dioxygen + water + stearoyl-CoA(4-) -> proton + NADH(2-) + acetyl-CoA(4-) + palmitoyl-CoA(4-) + hydrogen peroxide  (peroxisome)
   Genes: (SCP2 and ACOX1 and (EHHADH or HSD17B4)) or (ACOX1 and (EHHADH or HSD17B4) and ACAA1)
   Note: - in peroxisome, no fad, 1ste set of beta-ox is by acyl-coa oxidase (passes electrons directly to o2 -> h2o2) NJ

599. Palmitoyl-CoA:L-carnitine O-palmitoyltransferase Fatty acid metabolism EC:2.3.1.21 (r0437)
   palmitoyl-CoA(4-) + (R)-carnitine <-> coenzyme A(4-) + O-palmitoyl-L-carnitine  (peroxisome)
   Evidence: PMID 1735445, 1988962, 2355017, 6361812, 7892212

600. carnitine dimethyl nonanoyl transferase, revsible, peroxisomal (CSNAT2x), EC 2.3.1.7
   (R)-carnitine + 4,8 dimethylnonanoyl-CoA <-> coenzyme A(4-) + O-(4,8-dimethylnonanoyl)carnitine  (peroxisome)
   Genes: CRAT or CROT
   Evidence: PMID 15464416, 7829107

601. Beta oxidation of long chain fatty acid (FAOXC183806x), EC 4.2.1.74
   5 NAD(1-) + 5 coenzyme A(4-) + 2 dioxygen + 5 water + gamma-linolenoyl-CoA(4-) -> 5 proton + 5 NADH(2-) + 5 acetyl-CoA(4-) + octanoyl-CoA(4-) + 2 hydrogen peroxide  (peroxisome)
   Genes: (ACOX1 and EHHADH and ACAA1) or (ACOX1 and HSD17B4 and ACAA1)
   Note: _5 rounds of beta ox, 3 degrees loss of saturation -> only 2 fad oxidized to fadh2 - in peroxisome, no fad, 1ste set of beta-ox is by acyl-coa oxidase (passes electrons directly to o2 -> h2o2) peroxisomal (very long chain FA) c18:3,n-6 -> c8:0, 4 step FAO lumped for 2 rounds also includes EC 1.1.1.35, 1.1.1.211, 1.3.3.6, 4.2.1.17, 4.2.1.74 NJ

602. fatty acid beta oxidation(C8-->C6)x (FAOXC8C6x)
   NAD(1-) + coenzyme A(4-) + octanoyl-CoA(4-) + dioxygen + water -> proton + NADH(2-) + acetyl-CoA(4-) + hydrogen peroxide + hexanoyl-CoA(4-)  (peroxisome)
   Genes: ACOX1 and EHHADH and HSD17B4 and ACAA1
   Evidence: PMID 11411544

603. fatty acid beta oxidation(C6-->C4)x (FAOXC6C4x)
   NAD(1-) + coenzyme A(4-) + dioxygen + water + hexanoyl-CoA(4-) -> proton + NADH(2-) + acetyl-CoA(4-) + hydrogen peroxide + butyryl-CoA(4-)  (peroxisome)
   Genes: ACOX1 and EHHADH and HSD17B4 and ACAA1
   Evidence: PMID 11356164

604. Beta oxidation of long chain fatty acid (FAOXC2051843x), EC 4.2.1.74
   NAD(1-) + coenzyme A(4-) + water + (5Z,8Z,11Z,14Z,17Z)-icosapentaenoyl-CoA(4-) -> proton + NADH(2-) + acetyl-CoA(4-) + (6Z,9Z,12Z,15Z)-octadecatetraenoyl-CoA(4-)  (peroxisome)
   Genes: (ACOX1 and EHHADH and ACAA1) or (ACOX1 and HSD17B4 and ACAA1)
   Note: _1 round beta ox, 1 degree loss of sat -> no fad oxidation - in peroxisome, no fad, 1ste set of beta-ox is by acyl-coa oxidase (passes electrons directly to o2 -> h2o2) peroxisomal (very long chain FA) c20:5,n-3 -> c18:4, n-3 - final '3' in abbreviation indicates omega3 FA 4 step FAO lumped for 2 rounds also includes EC 1.1.1.35, 1.1.1.211, 1.3.3.6, 4.2.1.17, 4.2.1.74 NJ

605. fatty acid beta oxidation(C18:4-->C16:4)x (FAOXC184C164x)
   NAD(1-) + coenzyme A(4-) + dioxygen + water + (6Z,9Z,12Z,15Z)-octadecatetraenoyl-CoA(4-) -> proton + NADH(2-) + acetyl-CoA(4-) + hydrogen peroxide + 4,7,10,13-hexadecatetraenoylcoa  (peroxisome)
   Genes: ACOX1 and EHHADH and HSD17B4 and ACAA1
   Evidence: PMID 20558530
   Note: peroxisoaml beta oxidation

606. fatty acid beta oxidation(C16:4-->C16:5)x (FAOXC164C165x)
   dioxygen + 4,7,10,13-hexadecatetraenoylcoa -> hydrogen peroxide + 2,4,7,10,13-hexadecapentaenoylcoa  (peroxisome)
   Genes: ACOX1
   Evidence: PMID 17458872, 18536048
   Note: peroxisomal acyl coA oxidase reaction.

607. fatty acid beta oxidation(C16:5-->C16:4)x (FAOXC165C164x)
   proton + NADPH(4-) + 2,4,7,10,13-hexadecapentaenoylcoa -> NADP(3-) + 3,7,10,13-hexadecatetraenoylcoa  (peroxisome)
   Genes: DECR2
   Evidence: PMID 11514237
   Note: delta-2,4-dienoyl coA reductase reaction

608. isomerization(C16:4)x (FAOXC164x)
   3,7,10,13-hexadecatetraenoylcoa -> 2,7,10,13-hexadecatetraenoylcoa  (peroxisome)
   Genes: ECI2 or EHHADH
   Evidence: PMID 10419495, 2303409
   Note: delta3-cis- delta2-trans isomerase

609. fatty acid beta oxidation(C16:4-->C14:3)x (FAOXC164C143x)
   NAD(1-) + coenzyme A(4-) + water + 2,7,10,13-hexadecatetraenoylcoa -> proton + NADH(2-) + acetyl-CoA(4-) + 5,8,11-tetradecatrienoylcoa  (peroxisome)
   Genes: EHHADH and HSD17B4 and ACAA1
   Evidence: PMID 20558530, 7876265
   Note: beta oxidation

610. fatty acid beta oxidation(C14:3-->C12:3)x (FAOXC143C123x)
   NAD(1-) + coenzyme A(4-) + dioxygen + water + 5,8,11-tetradecatrienoylcoa -> proton + NADH(2-) + acetyl-CoA(4-) + hydrogen peroxide + 3,6,9-dodecatrienoylcoa  (peroxisome)
   Genes: ACOX1 and EHHADH and HSD17B4 and ACAA1
   Evidence: PMID 20558530
   Note: peroxisomal beta oxidation reaction.

611. isomerization(C12:3)x (FAOXC123x)
   3,6,9-dodecatrienoylcoa -> 2,6,9-dodecatrienoylcoa  (peroxisome)
   Genes: ECI2 or EHHADH
   Evidence: PMID 10419495, 2303409
   Note: delta-3-cis-delta2-trans isomerase

612. fatty acid beta oxidation(C12:3-->C10:2)x (FAOXC123C102x)
   NAD(1-) + coenzyme A(4-) + water + 2,6,9-dodecatrienoylcoa -> proton + NADH(2-) + acetyl-CoA(4-) + 4,7-decadienoylcoa  (peroxisome)
   Genes: EHHADH and HSD17B4 and ACAA1
   Evidence: PMID 20064629, 20558530
   Note: beta oxidation

613. fatty acid beta oxidation(C10:2-->C10:3)x (FAOXC102C103x)
   dioxygen + 4,7-decadienoylcoa -> hydrogen peroxide + 2,4,7-decatrienoylcoa  (peroxisome)
   Genes: ACOX1
   Evidence: PMID 17458872, 18536048
   Note: peroxisomal acyl coA oxidase reaction.

614. fatty acid beta oxidation(C10:3-->C10:2)x (FAOXC103C102x)
   proton + NADPH(4-) + 2,4,7-decatrienoylcoa -> NADP(3-) + 3,7-decadienoylcoa  (peroxisome)
   Genes: DECR2
   Evidence: PMID 11514237
   Note: 2,4-dienoyl coA reductase

615. isomerization(C10:2)x (FAOXC102x)
   3,7-decadienoylcoa -> 2,7-decadienoylcoa  (peroxisome)
   Genes: ECI2 or EHHADH
   Evidence: PMID 10419495, 2303409
   Note: delta3-cis->delta 2-trans isomerase

616. fatty acid beta oxidation(C10:2-->C8:1)x (FAOXC102C81x)
   NAD(1-) + coenzyme A(4-) + water + 2,7-decadienoylcoa -> proton + NADH(2-) + acetyl-CoA(4-) + 5-octenoylcoa  (peroxisome)
   Genes: EHHADH and HSD17B4 and ACAA1
   Evidence: PMID 20558530
   Note: peroxisomal beta oxidation reaction.

617. fatty acid beta oxidation(C8:1-->C6:1)x (FAOXC81C61x)
   NAD(1-) + coenzyme A(4-) + dioxygen + water + 5-octenoylcoa -> proton + NADH(2-) + acetyl-CoA(4-) + hydrogen peroxide + 3-hexenoylcoa  (peroxisome)
   Genes: ACOX1 and EHHADH and HSD17B4 and ACAA1
   Evidence: PMID 20558530
   Note: peroxisomal beta oxidation reaction.

618. isomerization(C6:1)x (FAOXC61x)
   3-hexenoylcoa + 4 proton -> trans-hex-2-enoyl-CoA  (peroxisome)
   Genes: ECI2 or EHHADH
   Evidence: PMID 10419495, 2303409
   Note: delta3-cis->delta 2-trans isomerase

619. fatty acid beta oxidation(C6:1-->C4:0)x (FAOXC61C4x)
   NAD(1-) + coenzyme A(4-) + water + trans-hex-2-enoyl-CoA -> 5 proton + NADH(2-) + acetyl-CoA(4-) + butyryl-CoA(4-)  (peroxisome)
   Genes: EHHADH and HSD17B4 and ACAA1
   Evidence: PMID 20064629
   Note: peroxisomal beta oxidation reaction.the butyryl coA is then transported to mitochondria, where it is further oxidized.

620. Beta oxidation of long chain fatty acid (FAOXC2242046x), EC 4.2.1.74
   NAD(1-) + coenzyme A(4-) + dioxygen + water + (7Z,10Z,13Z,16Z)-docosatetraenoyl-CoA(4-) -> proton + NADH(2-) + acetyl-CoA(4-) + hydrogen peroxide + arachidonoyl-CoA(4-)  (peroxisome)
   Genes: (SCP2 and ACOX1 and (EHHADH or HSD17B4)) or (ACOX1 and (EHHADH or HSD17B4) and ACAA1)
   Note: _1 round beta ox - in peroxisome, no fad, 1ste set of beta-ox is by acyl-coa oxidase (passes electrons directly to o2 -> h2o2) peroxisomal (very long chain FA) c22:4,n-6 -> c20:4, n-6 - final '6' in abbreviation indicates omega6 FA 4 step FAO lumped for 2 rounds also includes EC 1.1.1.35, 1.1.1.211, 1.3.3.6, 4.2.1.17, 4.2.1.74 NJ

621. Palmitoyl-CoA:L-carnitine O-palmitoyltransferase Fatty acid metabolism EC:2.3.1.21 (r0443)
   arachidonoyl-CoA(4-) + (R)-carnitine -> coenzyme A(4-) + C20:4 carnitine  (peroxisome)
   Evidence: PMID 1735445, 1988962, 2355017, 6361812, 7892212

622. Beta oxidation of long chain fatty acid (FAOXC2251836x), EC 4.2.1.74
   2 NAD(1-) + 2 coenzyme A(4-) + 2 water + docosa-4,7,10,13,16-pentaenoyl coenzyme A -> 2 proton + 2 NADH(2-) + 2 acetyl-CoA(4-) + gamma-linolenoyl-CoA(4-)  (peroxisome)
   Genes: (ACOX1 and EHHADH and ACAA1) or (ACOX1 and HSD17B4 and ACAA1)
   Note: _2 rounds of beta-ox, plus a loss of 2 degrees of desatuartion, so no fad is oxidized - in peroxisome, no fad, 1ste set of beta-ox is by acyl-coa oxidase (passes electrons directly to o2 -> h2o2) peroxisomal (very long chain FA) c22:5,n-6 -> c18:3, n-6 - final '6' in abbreviation indicates omega6 FA 4 step FAO lumped for 2 rounds also includes EC 1.1.1.35, 1.1.1.211, 1.3.3.6, 4.2.1.17, 4.2.1.74 NJ

623. RE2997 (RE2997X), EC 1.3.3.6
   dioxygen + gamma-linolenoyl-CoA(4-) -> hydrogen peroxide + 2E,6Z,9Z,12Z-octadecatetraenoyl-CoA  (peroxisome)
   Genes: ACOX1 or ACOX2 or ACOX3
   Evidence: PMID 10407780, 7775433

624. RE2990 (RE2990X), EC 4.2.1.17
   water + 2E,6Z,9Z,12Z-octadecatetraenoyl-CoA <-> 3(S)-hydroxy-6Z,9Z,12Z-octadecatrienoyl-CoA  (peroxisome)
   Genes: EHHADH
   Evidence: PMID 10407780, 7775433

625. Beta oxidation of long chain fatty acid (FAOXC2252053x), EC 4.2.1.74
   NAD(1-) + coenzyme A(4-) + dioxygen + water + docosa-4,7,10,13,16-pentaenoyl coenzyme A -> proton + NADH(2-) + acetyl-CoA(4-) + hydrogen peroxide + (5Z,8Z,11Z,14Z,17Z)-icosapentaenoyl-CoA(4-)  (peroxisome)
   Genes: (ACOX1 and EHHADH and ACAA1) or (ACOX1 and HSD17B4 and ACAA1)
   Note: _1 round beta ox - in peroxisome, no fad, 1ste set of beta-ox is by acyl-coa oxidase (passes electrons directly to o2 -> h2o2) peroxisomal (very long chain FA) c22:5,n-3 -> c20:5, n-3 - final '3' in abbreviation indicates omega3 FA 4 step FAO lumped for 2 rounds also includes EC 1.1.1.35, 1.1.1.211, 1.3.3.6, 4.2.1.17, 4.2.1.74 NJ

626. Beta oxidation of long chain fatty acid (FAOXC2442246x), EC 4.2.1.74
   NAD(1-) + coenzyme A(4-) + dioxygen + water + tetracosatetraenoyl coenzyme A -> proton + NADH(2-) + acetyl-CoA(4-) + hydrogen peroxide + (7Z,10Z,13Z,16Z)-docosatetraenoyl-CoA(4-)  (peroxisome)
   Genes: (SCP2 and ACOX1 and (EHHADH or HSD17B4)) or (ACOX1 and (EHHADH or HSD17B4) and ACAA1)
   Note: _1 round beta ox - - in peroxisome, no fad, 1ste set of beta-ox is by acyl-coa oxidase (passes electrons directly to o2 -> h2o2) peroxisomal (very long chain FA) c24:4,n-6 -> c22:4, n-6 - final '6' in abbreviation indicates omega6 FA 4 step FAO lumped for 2 rounds also includes EC 1.1.1.35, 1.1.1.211, 1.3.3.6, 4.2.1.17, 4.2.1.74 NJ

627. peroxisomal acyl-CoA thioesterase (PTE5x), EC 3.1.2.-
   water + (7Z,10Z,13Z,16Z)-docosatetraenoyl-CoA(4-) -> proton + coenzyme A(4-) + all-cis-docosa-7,10,13,16-tetraenoic acid  (peroxisome)
   Genes: ACOT2
   Evidence: PMID 10944470